Gdc2 (MGI:MGI:95680)
GO-CAM causal activity model. Organism: Mus musculus.

Annotated activities:
- Gdc2 has glycerol-3-phosphate dehydrogenase [NAD(P)+] activity [MGI:MGI:52941]
- Gdc2 acts causally upstream of or within glycerol-3-phosphate metabolic process [MGI:MGI:52941]
Other statements:
- Gdc2 (located in cytoplasm) [MGI:MGI:52941]